3-isopropylmalate dehydratase

Organism: Escherichia coli K-12

Reactions catalysed
Citraconic acid + Water => Citramalic acid

Reactions it takes part in
3-isopropylmalate dehydratase => 3-isopropylmalate dehydratase
3-isopropylmalate dehydratase small subunit  => 3-isopropylmalate dehydratase

Subunits
3-isopropylmalate dehydratase large subunit (leuC, UniProt P0A6A6), EC 4.2.1.33. Involved in 3-isopropylmalate dehydratase activity. Catalyzes the isomerization between 2-isopropylmalate and 3-isopropylmalate, via the formation of 2-isopropylmaleate.
3-isopropylmalate dehydratase small subunit (leuD, UniProt P30126), EC 4.2.1.33. Involved in 3-isopropylmalate dehydratase activity. Catalyzes the isomerization between 2-isopropylmalate and 3-isopropylmalate, via the formation of 2-isopropylmaleate.